One subsystem of Koduru2022 - Lactobacillus plantarum JDM1 (BioModels MODEL2210190007), a genome-scale metabolic model of Lactiplantibacillus plantarum JDM1: 7 reactions and 4 genes.

1. ATP:acetate phosphotransferase, EC 2.7.2.1
   ATP + Propionate (n-C3:0) <-> ADP + Propanoyl phosphate  (cytosol)
   Genes: COBRAProtein35 [JDM1_RS09470]

2. Phosphate acetyltransferase, EC 2.3.1.8
   Phosphate + Propanoyl-CoA <-> CoA + Propanoyl phosphate  (cytosol)
   Genes: COBRAProtein632 [JDM1_RS03360]

3. 1,3-propanediol dehydrogenase, EC 1.1.1.202
   Propane-1,3-diol + NAD+ <-> 3-Hydroxypropanal + H+ + NADH  (cytosol)
   Genes: COBRAProtein606 [JDM1_RS12240]

4. 2 oxobutanoyl coa phosphotransacetylation
   2 Methylbutanoyl CoA + Phosphate -> 2 methylbutanoyl p + CoA  (cytosol)
   Genes: COBRAProtein632 [JDM1_RS03360]

5. isovaleryl coa phosphotransacetylation
   Isovaleryl_CoA + Phosphate -> CoA + isovaleryl_phosphate  (cytosol)
   Genes: COBRAProtein632 [JDM1_RS03360]

6. isobutyryl phosphotransacetylase
   Isobutyryl_CoA + Phosphate -> CoA + isobutyryl_phosphate  (cytosol)
   Genes: COBRAProtein632 [JDM1_RS03360]

7. propanoyl CoA formate C propanoyltransferase, EC 2.3.1, 2.3.1.54
   2-Oxobutanoate + CoA <-> Formate + Propanoyl-CoA  (cytosol)
   Genes: COBRAProtein545 [JDM1_RS13360]

Genes: COBRAProtein35, COBRAProtein606, COBRAProtein632, COBRAProtein545

Subsystem: Propanoate metabolism